MNXR173304: Protein-N(pai)-phosphohistidine:sugar N(pai)-phosphotransferase

Reaction: alpha-D-mannopyranose (MNXM1364106) + Protein N(pi)-phospho-L-histidine (MNXM90093) = alpha-D-mannose 6-phosphate (MNXM1364108) + 2 H(+) (MNXM1) + Protein histidine (MNXM3704)
Mass and charge balanced.
Compounds:
- alpha-D-mannopyranose (MNXM1364106; chebi:28729), C6H12O6, charge 0, SMILES OC[C@H]1O[C@H](O)[C@@H](O)[C@@H](O)[C@@H]1O
- Protein N(pi)-phospho-L-histidine (MNXM90093; keggC:C04261), C7H9N4O5P*2, charge 0, SMILES [*]NC(=O)[C@H](CC1=CN=CN1P(=O)(O)O)NC([*])=O
- alpha-D-mannose 6-phosphate (MNXM1364108; chebi:60332), C6H11O9P, charge -2, SMILES O=P([O-])([O-])OC[C@H]1O[C@H](O)[C@@H](O)[C@@H](O)[C@@H]1O
- H(+) (MNXM1; mnx:PROTON), H, charge 1, SMILES [H+]
- Protein histidine (MNXM3704; keggC:C00615), C7H8N4O2*2, charge 0, SMILES [*]NC(=O)[C@H](CC1=CNC=N1)NC([*])=O
EC numbers: 2.7.1.69 (Transferred entry: 2.7.1.191, 2.7.1.192, 2.7.1.193, 2.7.1.194, 2.7.1.195, 2.7.1.196, 2.7.1.197, 2.7.1.198, 2.7.1.199, 2.7.1.200, 2.7.1.201, 2.7.1.202, 2.7.1.203, 2.7.1.204, 2.7.1.205, 2.7.1.206, 2.7.1.207 and 2.7.1.208)

The same reaction in each source database:
- ModelSEED rxn15350 (Protein-N(pai)-phosphohistidine:sugar N(pai)-phosphotransferase; R02630): Protein N-pros-phosphohistidine + alpha-D-Mannose = D-mannose-6-phosphate + Protein histidine
